CDAN1 (congenital dyserythropoietic anemia, type I)
Signalling relations curated in SPIKE. Organism: Homo sapiens.

- Interacts with: PDPK1 (IP) [PMID 16169070]; ASF1B (Y2H) [PMID 17145710, 17353931]; APTX (Y2H) [PMID 16713569]; COIL (Y2H) [PMID 16713569]